Fatty acid biosynthesis in Staphylococcus aureus (strain Newman)

Class: Lipid metabolism

Member: Acyl carrier protein, gene acpP (NWMN_1142), UniProt A6QGD2
  Location: Cytoplasm
  Function: Carrier of the growing fatty acid chain in fatty acid biosynthesis.
  Evidence for the pathway: by sequence model
Member: Beta-ketoacyl-[acyl-carrier-protein] synthase III, gene fabH (NWMN_0853), UniProt A6QFJ3, EC 2.3.1.180
  malonyl-[ACP] + acetyl-CoA + H(+) = 3-oxobutanoyl-[ACP] + CO2 + CoA [RHEA:12080]
  Location: Cytoplasm
  Evidence for the pathway: by sequence model
